Organism: Mus musculus
Source: MitoCarta3.0 (Rath et al. 2021, PMID:33174596)

Members (28):
- Alkbh1 (alkB homolog 1, histone H2A dioxygenase): (matrix)
- Ddx28 (DEAD box helicase 28): (matrix)
- Dhx30 (DExH-box helicase 30): (matrix)
- Eral1 (Era like 12S mitochondrial rRNA chaperone 1): (matrix)
- Fastk (Fas-activated serine/threonine kinase): (inner membrane)
- Fastkd1 (FAST kinase domains 1): (matrix)
- Fastkd2 (FAST kinase domains 2): (matrix)
- Fastkd5 (FAST kinase domains 5): (matrix)
- Grsf1 (G-rich RNA sequence binding factor 1): (matrix)
- Hsd17b10 (hydroxysteroid (17-beta) dehydrogenase 10): (matrix)
- Mrm1 (mitochondrial rRNA methyltransferase 1): (matrix)
- Mrm2 (mitochondrial rRNA methyltransferase 2): (matrix)
- Mrpl47 (mitochondrial ribosomal protein L47): (matrix)
- Mrps7 (mitchondrial ribosomal protein S7): (matrix)
- Mrps9 (mitochondrial ribosomal protein S9): (matrix)
- Mtpap (mitochondrial poly(A) polymerase): (matrix)
- Noa1 (nitric oxide associated 1): (inner membrane)
- Prorp (protein only RNase P catalytic subunit): (matrix)
- Ptcd1 (pentatricopeptide repeat domain 1): (matrix)
- Ptcd2 (pentatricopeptide repeat domain 2): (matrix)
- Pus1 (pseudouridine synthase 1): (matrix)
- Rmnd1 (required for meiotic nuclear division 1 homolog): (inner membrane)
- Rpusd3 (RNA pseudouridylate synthase domain containing 3): (matrix)
- Rpusd4 (RNA pseudouridylate synthase domain containing 4): (matrix)
- Supv3l1 (suppressor of var1, 3-like 1 (S. cerevisiae)): (matrix)
- Tfb1m (transcription factor B1, mitochondrial): (matrix)
- Trmt10c (tRNA methyltransferase 10C, mitochondrial RNase P subunit): (matrix)
- Trub2 (TruB pseudouridine (psi) synthase family member 2): (matrix)

Mitochondrial pathway: mtRNA granules
Parent terms: is a mtRNA metabolism
